Curated chemical-gene interactions, Comparative Toxicogenomics Database
Organism: Homo sapiens

Effects on cell and tissue processes:
- [Ribavirin affects amine metabolic process] which results in increased abundance of the compound, in Lung, Cell Line, Tumor (PMID 36529159)

Compound: Sulfamoxole (MeSH D013423)
